Automatic matches of the figure's words to Homo sapiens gene names (unchecked): TNF, CAV1, CAV2, CAV3, CACNA1E, CACNA1D, P2RX1, TRADD, TRAF6, TAB2, TAB3, TAB1, PPIF, FOS, NFKBIA, IL1B, PTGS2, TNC, ICAM1, CXCL2, EDN1, CXCL3
Automatic matches of the figure's words to Mus musculus gene names (unchecked): Tnf, Cav1, Cav2, Cav3, Cacna1e, Cacna1d, P2rx1, Tradd, Traf6, Tab2, Tab3, Tab1, Apk, Ppif, Fos, rs, Fosb, Nfkbia, Il1b, Ptgs2, Tnc, Icam1, Cxcl2, Edn1, Cxcl3

Caption: Top-ranked and interested pathways in Holstein and Jersey cows. Among the top five ranked KEGG pathways, the predominant pathway in Holstein and Jersey PBMCs is shown. The calcium signaling pathway of Holstein cows (A) and the IL-17 and TNF signaling pathways of Jersey cows (B) are presented with identified pathway associated genes. Blue and red colors indicate down-regulation and up-regulation, respectively.
Paper: Common and Differential Dynamics of the Function of Peripheral Blood Mononuclear Cells between Holstein and Jersey Cows in Heat-Stress Environment. Eun Tae Kim, et al. Animals (Basel). 2021 Jan;11(1):19. PMC7824059, F4
Pathway figure: Top-ranked and interested pathways in Holstein and Jersey cows
